UBE2L3: innate immunity interactions
Curated in InnateDB. Organism: Homo sapiens.

- Complex of 3 interactors (ubiquitination reaction; ITCH as enzyme, ITCH as enzyme target, UBE2L3 as enzyme). enzymatic study, PMID 17038327; enzymatic study, PMID 17592138
- UBE2L3 interacts with BIRC2 (physical association). anti tag coimmunoprecipitation, kidney cell line, PMID 12525502; affinity chromatography technology, PMID 12525502
- UBE2L3 interacts with BIRC3 (physical association). anti tag coimmunoprecipitation, kidney cell line, PMID 12525502; affinity chromatography technology, PMID 12525502
- UBE2L3 interacts with MYCBP2 (physical association). anti tag coimmunoprecipitation, kidney cell line, PMID 18308511
- Ubiquitination reaction involving UBE2L3 and UBB (ubiquitination reaction). ubiquitinase assay, T cell, T-lymphocyte cell line, PMID 24816145